# Imidazole glycerol phosphate synthase subunit hisH (hisH, b2023, UniProt P60595); also called IGP synthase glutamine amidotransferase subunit, IGP synthase subunit hisH, ImGP synthase subunit hisH, IGPS subunit hisH

Organism: Escherichia coli K-12 MG1655
EC: 4.3.2.10, 3.5.1.2
Location: Cytoplasm
General function: Involved in transferase activity, transferring pentosyl groups
Specific function: IGPS catalyzes the conversion of PRFAR and glutamine to IGP, AICAR and glutamate. The hisH subunit provides the glutamine amidotransferase activity that produces the ammonia necessary to hisF for the synthesis of IGP and AICAR

## Metabolites
5-Amino-4-imidazolecarboxyamide; AICAR; D-Erythro-imidazole-glycerol-phosphate; Hydrogen ion; L-Glutamate; L-Glutamine; N5-Carboxyaminoimidazole ribonucleotide; Phosphoribosyl formamidocarboxamide; Phosphoribulosylformimino-AICAR-P; Water

## Gene Ontology
Component: cell part; cytoplasm; intracellular part
Function: catalytic activity; transferase activity; transferase activity, transferring glycosyl groups; transferase activity, transferring pentosyl groups
Process: cellular amino acid and derivative metabolic process; cellular amino acid metabolic process; cellular metabolic process; glutamine family amino acid metabolic process; glutamine metabolic process; histidine biosynthetic process; histidine family amino acid metabolic process; histidine metabolic process; metabolic process

## References
PMID 9278503, PMID 3062174, PMID 16738553, PMID 9097040, PMID 8494895, PMID 11551184